4-Aminobutanoate Degradation I (SMP0002080, PW002068)

Organism: Escherichia coli
Category: Metabolite Pathway / Metabolic

Description:
Putrescine is an organic chemical produced when amino acids are broken down in organsisms, both living and dead. It can be used as a carbon and nitrogen source in E. coli, and is broken down into gamma-aminobutyric acid (GABA). In this pathway, GABA from putrescine degradation reacts with oxoglutaric acid in a reversible reaction catalyzed by 4-aminobutyrate aminotransferase. This reaction forms succinic acid semialdehyde, as well as L-glutamic acid as a byproduct. Succinic acid semialdehyde is then converted to succinic acid in a reaction catalyzed by succinate-semialdehyde dehydrogenase, using NAD as a cofactor. Succinic acid can then be used by the bacteria in the TCA cycle.

Steps:
1. Oxoglutaric acid + γ-Aminobutyric acid <=> L-Glutamic acid + Succinic acid semialdehyde; catalysed by 4-aminobutyrate aminotransferase (puuE, gabT)
2. Water + NAD + Succinic acid semialdehyde => Succinic acid + NADH + 2 Hydrogen Ion; catalysed by succinate-semialdehyde dehydrogenase (NADP+) (gabD)

Linked pathways:
TCA Cycle via Succinic acid; Putrescine Degradation II via γ-Aminobutyric acid

Proteins:
Succinate-semialdehyde dehydrogenase [NADP+] (gabD, P25526); 4-aminobutyrate aminotransferase_ (puuE, P50457); 4-aminobutyrate aminotransferase (gabT, P22256)

Metabolites:
Hydrogen Ion; L-Glutamic acid; NAD; NADH; Oxoglutaric acid; Succinic acid; Succinic acid semialdehyde; Water; γ-Aminobutyric acid

References:
PMID 20639325, PMID 8297211, PMID 14731280, PMID 9205837, PMID 9097039, PMID 9278503, PMID 16738553, PMID 2254272